(2E,17Z,20Z,23Z,26Z,29Z)-dotriacontahexaenoyl-CoA (cpd40738) in ModelSEED biochemistry

formula C53H82N7O17P3S, charge -4; SMILES CC/C=C\C/C=C\C/C=C\C/C=C\C/C=C\CCCCCCCCCCCCC/C=C/C(=O)SCCNC(=O)CCNC(=O)[C@H](O)C(C)(C)COP(=O)([O-])OP(=O)([O-])OC[C@H]1O[C@@H](n2cnc3c(N)ncnc32)[C@H](O)[C@@H]1OP(=O)([O-])[O-]; InChIKey NROCEZUQNQCDIT-HAZLEPNUSA-J

Synonyms: (2E,17Z,20Z,23Z,26Z,29Z)-dotriacontahexaenoyl-coenzyme A(4-); 2trans,17cis,20cis,23cis,26cis,29cis-dotriacontahexaenoyl-CoA(4-); 3'-phosphonatoadenosine 5'-{3-[(3R)-4-({3-[(2-{[(2E,17Z,20Z,23Z,26Z,29Z)-dotriaconta-2,17,20,23,26,29-hexaenoyl]sulfanyl}ethyl)amino]-3-oxopropyl}amino)-3-hydroxy-2,2-dimethyl-4-oxobutyl] diphosphate}

ChEBI 76474

Formed in:
- (3R)-hydroxy-(17Z,20Z,23Z,26Z,29Z)-dotriacontapentaenoyl-CoA <=> H2O + (2E,17Z,20Z,23Z,26Z,29Z)-dotriacontahexaenoyl-CoA (rxn51001)
Consumed in:
- NADPH + H+ + (2E,17Z,20Z,23Z,26Z,29Z)-dotriacontahexaenoyl-CoA => NADP + (17Z,20Z,23Z,26Z,29Z)-dotriacontapentaenoyl-CoA (rxn51002)